Caption: Possible Roles of GA Response Components.The cellular locations and functions of the GA response components discussed in this review are shown. A highly speculative order of action for these components also is shown. Although the diagram shows the components functioning in a single cell, there is no evidence that this occurs. Indeed, some aspects of the response pathway, such as the feedback regulation of GA levels, do not occur in all organs. Bioactive GA binds to an as yet unidentified GA receptor, directly or indirectly activates second messengers and G proteins (D1), and causes PHOR1 to localize to the nucleus and rapid degradation of RGA/GAI. GID1 is a positively acting component that is required for the degradation of GAI/RGA proteins. Although GID1 is shown in the cytosol, the cellular location has not been determined. In the nucleus, SPY and KGM inhibit GA responses by GlcNAc, modifying or phosphorylating component(s) of the pathway. Several putative transcription regulators (SHI, RGA/GAI proteins, GAMYB, PHOR1, and HRT) modify the transcription of genes encoding products that either promote or inhibit the GA response. Some of the products of these genes may be positive or negative regulators acting in a transcriptional cascade that leads to the GA response. The maintenance of chromatin structure by PKL is important for the proper expression of genes involved in the response. One outcome of the GA response is reduced transcription of GA20ox and GA3ox and enhanced expression of GA2ox, which leads to a reduction in the pool of bioactive GA.
Paper: Gibberellin Signaling. Neil Olszewski, et al. Plant Cell. 2002;14(Suppl):s61-s80. PMC151248, F5
Pathway figure: Possible Roles of GA Response Components.The cellular locations and functions of the GA response components discussed in this review are shown
